# Nbn (nibrin)

Organism: Mus musculus
Source: PhosphoSitePlus regulatory sites

Modified sites with a known effect (2):
- T278 phosphorylation: VDVGITNtQLIISHS | domain NIBRIN_BRCT_II | process: DNA repair, induced | note: delayed phosphorylation of Chk2 and Smc1 | PMID 21664921
- S433 phosphorylation: KTPSYQLsPMKFPVA | function: molecular association, regulation; intracellular localization | process: carcinogenesis, induced; DNA repair, altered | protein binding: TRF2 (disrupted) | PMID 28216226; 34145035

Protein type: Cell cycle regulation; DNA repair, damage
UniProt: Q9R207
